Sigmulon: sigma19 sigmulon
Species: Escherichia coli K-12 MG1655
Database: RegulonDB 14.5

Promoters:
- fecAp (first gene fecA, ferric citrate outer membrane transporter); confirmed evidence; PMID 12644513, 7557462, 9615499

Genes transcribed (5):
fecA, fecB, fecC, fecD, fecE
